SART3: innate immunity interactions
Curated in InnateDB. Organism: Homo sapiens.

BMI1 physically associates with SART3 (physical association). coimmunoprecipitation, epithelial cell, prostate gland, PMID 24457600
RNF2 (RING1B) physically associates with SART3 (physical association). anti bait coimmunoprecipitation, epithelial cell, prostate gland, PMID 24457600